lupeol
Mus musculus, Comparative Toxicogenomics Database, MeSH C010480

Lupeol results in decreased expression of protein:
- Abcg2, Ctnnb1, Nanog, Nes, Pou5f1, Prom1, Sox2 (PMID 20979057)

Lupeol results in decreased expression of mRNA:
- Ccnd1, Mki67, Myc, Pcna (PMID 20732907)

Lupeol results in decreased activity of protein:
- Cflar, Myc (PMID 37777120)

Lupeol results in increased expression of protein:
- Il10 (PMID 39067743)

Interactions in context:
- 2-(4-morpholinyl)-8-phenyl-4H-1-benzopyran-4-one inhibits the reaction [lupeol inhibits the reaction [[Vehicle Emissions results in increased abundance of Particulate Matter] which results in decreased phosphorylation of AKT1 protein]] (PMID 39067743)
- lupeol inhibits the reaction [[Vehicle Emissions results in increased abundance of Particulate Matter] which results in decreased phosphorylation of AKT1 protein] (PMID 39067743)
- 2-(4-morpholinyl)-8-phenyl-4H-1-benzopyran-4-one inhibits the reaction [lupeol inhibits the reaction [[Vehicle Emissions results in increased abundance of Particulate Matter] which results in increased expression of BECN1 protein]] (PMID 39067743)
- lupeol inhibits the reaction [[Vehicle Emissions results in increased abundance of Particulate Matter] which results in increased expression of BECN1 protein] (PMID 39067743)
- enzalutamide promotes the reaction [lupeol results in decreased activity of CFLAR protein] (PMID 37777120)
- lupeol promotes the reaction [enzalutamide results in decreased activity of CFLAR protein] (PMID 37777120)
- lupeol inhibits the reaction [Benzoyl Peroxide affects the activity of CRYZ protein] (PMID 15248479)
- lupeol inhibits the reaction [[Vehicle Emissions results in increased abundance of Particulate Matter] which results in increased expression of IL1B protein] (PMID 39067743)
- [lupeol binds to stearic acid] inhibits the reaction [[Ethanol co-treated with Hydrochloric Acid] results in increased expression of MPO protein] (PMID 32006539)
- lupeol inhibits the reaction [[Vehicle Emissions results in increased abundance of Particulate Matter] which results in increased activity of MPO protein] (PMID 39067743)
- 2-(4-morpholinyl)-8-phenyl-4H-1-benzopyran-4-one inhibits the reaction [lupeol inhibits the reaction [[Vehicle Emissions results in increased abundance of Particulate Matter] which results in decreased phosphorylation of MTOR protein]] (PMID 39067743)
- lupeol inhibits the reaction [[Vehicle Emissions results in increased abundance of Particulate Matter] which results in decreased phosphorylation of MTOR protein] (PMID 39067743)
- enzalutamide promotes the reaction [lupeol results in decreased activity of MYC protein] (PMID 37777120)
- lupeol promotes the reaction [enzalutamide results in decreased activity of MYC protein] (PMID 37777120)
- lupeol inhibits the reaction [[Vehicle Emissions results in increased abundance of Particulate Matter] which results in increased expression of TLR4 protein] (PMID 39067743)
- lupeol inhibits the reaction [[Vehicle Emissions results in increased abundance of Particulate Matter] which results in increased expression of TNF protein] (PMID 39067743)
- lupeol inhibits the reaction [Benzoyl Peroxide affects the activity of XDH protein] (PMID 15248479)

Effects on cell and tissue processes:
- [lupeol binds to stearic acid] inhibits the reaction [[Ethanol co-treated with Hydrochloric Acid] results in increased glutathione metabolic process], in Gastric Mucosa (PMID 32006539)
- [lupeol binds to stearic acid] inhibits the reaction [[[Ethanol co-treated with Hydrochloric Acid] results in increased glutathione metabolic process] which results in decreased abundance of Glutathione], in Gastric Mucosa (PMID 32006539)
- lupeol inhibits the reaction [[Vehicle Emissions results in increased abundance of Particulate Matter] which results in increased leukocyte migration involved in inflammatory response], in Pulmonary Alveoli (PMID 39067743)
- [lupeol binds to stearic acid] inhibits the reaction [[Ethanol co-treated with Hydrochloric Acid] results in increased lipid oxidation], in Gastric Mucosa (PMID 32006539)
- [lupeol binds to stearic acid] inhibits the reaction [[[Ethanol co-treated with Hydrochloric Acid] results in increased lipid oxidation] which results in increased abundance of Lipid Peroxides], in Gastric Mucosa (PMID 32006539)
- lupeol inhibits the reaction [[Vehicle Emissions results in increased abundance of Particulate Matter] which results in increased lymphocyte proliferation], in Lung (PMID 39067743)
- [enzalutamide co-treated with lupeol] results in decreased methionine biosynthetic process, in Prostate (PMID 37777120)
- lupeol results in increased negative regulation of cell cycle, in Prostate, Epithelium, Neoplastic Stem Cells (PMID 37777120)
- lupeol promotes the reaction [enzalutamide results in increased negative regulation of cell migration], in Prostate, Epithelium, Neoplastic Stem Cells (PMID 37777120)
- lupeol promotes the reaction [enzalutamide results in increased negative regulation of G1/S transition of mitotic cell cycle], in Prostate, Epithelium, Neoplastic Stem Cells (PMID 37777120)
- [lupeol binds to stearic acid] inhibits the reaction [Indomethacin results in increased negative regulation of prostaglandin biosynthetic process], in Gastric Mucosa (PMID 32006539)
- [lupeol binds to stearic acid] inhibits the reaction [[Indomethacin results in increased negative regulation of prostaglandin biosynthetic process] which results in decreased abundance of Dinoprostone], in Gastric Mucosa (PMID 32006539)
- enzalutamide promotes the reaction [lupeol results in increased negative regulation of testosterone biosynthetic process], in Prostate (PMID 37777120)
- lupeol results in increased negative regulation of testosterone biosynthetic process, in Prostate (PMID 37777120)
- lupeol inhibits the reaction [[Vehicle Emissions results in increased abundance of Particulate Matter] which affects neutrophil homeostasis], in Lung (PMID 39067743)
- lupeol inhibits the reaction [[[Vehicle Emissions results in increased abundance of Particulate Matter] which affects nitric oxide metabolic process] which results in increased abundance of Nitric Oxide], in Lung (PMID 39067743)
- lupeol promotes the reaction [enzalutamide results in increased positive regulation of apoptotic process], in Prostate, Epithelium, Neoplastic Stem Cells (PMID 37777120)
- [Ethylmaleimide results in decreased response to organic substance] results in decreased susceptibility to [lupeol binds to stearic acid], in Gastric Mucosa (PMID 32006539)
- [Indomethacin results in decreased response to organic substance] results in decreased susceptibility to [lupeol binds to stearic acid], in Gastric Mucosa (PMID 32006539)
- [NG-Nitroarginine Methyl Ester results in decreased response to organic substance] results in decreased susceptibility to [lupeol binds to stearic acid], in Gastric Mucosa (PMID 32006539)
- [Yohimbine results in decreased response to organic substance] results in decreased susceptibility to [lupeol binds to stearic acid], in Gastric Mucosa (PMID 32006539)
